zosterin
organism not stated, Comparative Toxicogenomics Database, MeSH C070927

Zosterin results in increased expression of protein:
- CSF2RA (PMID 15002173)

Effects on cell and tissue processes:
- zosterin results in increased neutrophil activation involved in immune response, in Neutrophils (PMID 15002173)
- zosterin affects regulation of immune system process (PMID 11697245)
